Drug: Torsemide (USP)
KEGG drug D00382
Also called: Torasemide (JAN/INN); Demadex (TN); Luprac (TN)

Properties:
Formula: C16H20N4O3S
Exact mass: 348.1256
Mol weight: 348.42

Efficacy:
Diuretic, Na-K-Cl cotransporter inhibitor

Diseases:
Hypertension

Targets:
SLC12A1 (NKCC2)
SLC12A2 (NKCC1)

Metabolism:
Enzyme: CYP2C9, CYP2C8

Class:
Cardiovascular agent
DG01690  Sulfonamide diuretic
DG01747  Furosemide type diuretic
DG01748  Loop diuretic
DG01747  Furosemide type diuretic
Metabolizing enzyme substrate
DG02918  CYP2C8 substrate
DG01642  CYP2C9 substrate

Products:
TORSEMIDE (A-S Medication Solutions), TORSEMIDE (A-S Medication Solutions), TORSEMIDE (A-S Medication Solutions), TORSEMIDE (A-S Medication Solutions), TORSEMIDE (American Health Packaging), TORSEMIDE (Aphena Pharma Solutions - Tennessee), TORSEMIDE (Aphena Pharma Solutions - Tennessee), TORSEMIDE (Aurobindo Pharma Limited), TORSEMIDE (AvKARE), TORSEMIDE (AvPAK), TORSEMIDE (Bryant Ranch Prepack), TORSEMIDE (Bryant Ranch Prepack), TORSEMIDE (Bryant Ranch Prepack), TORSEMIDE (Bryant Ranch Prepack), TORSEMIDE (Bryant Ranch Prepack), TORSEMIDE (Bryant Ranch Prepack), TORSEMIDE (Camber Pharmaceuticals), TORSEMIDE (Chartwell RX), TORSEMIDE (Direct_Rx), TORSEMIDE (Golden State Medical Supply), TORSEMIDE (Golden State Medical Supply), TORSEMIDE (Heritage Pharmaceuticals Inc. d/b/a Avet Pharmaceuticals), TORSEMIDE (Hikma Pharmaceuticals USA), TORSEMIDE (Major Pharmaceuticals), TORSEMIDE (NCS HealthCare of KY), TORSEMIDE (NCS HealthCare of KY), TORSEMIDE (REMEDYREPACK), TORSEMIDE (REMEDYREPACK), TORSEMIDE (Redpharm Drug), TORSEMIDE (Rising Pharma Holdings), TORSEMIDE (Teva Pharmaceuticals USA), TORSEMIDE (XLCare Pharmaceuticals)

Classification:
Anatomical Therapeutic Chemical (ATC) classification > C CARDIOVASCULAR SYSTEM > C03 DIURETICS > C03C HIGH-CEILING DIURETICS > C03CA Sulfonamides, plain > C03CA04 Torasemide
USP drug classification > Cardiovascular Agents > Diuretics, Loop > Torsemide
Therapeutic category of drugs in Japan > 2  Agents affecting individual organs > 21  Cardiovascular agents > 213  Diuretics > 2139  Others
Drug groups > Cardiovascular agent > DG01690  Sulfonamide diuretic > DG01747  Furosemide type diuretic > DG00273  Torasemide
Drug groups > Cardiovascular agent > DG01748  Loop diuretic > DG01747  Furosemide type diuretic > DG00273  Torasemide
Drug groups > Metabolizing enzyme substrate > DG02918  CYP2C8 substrate > DG00273  Torasemide
Drug groups > Metabolizing enzyme substrate > DG01642  CYP2C9 substrate > DG00273  Torasemide
Target-based classification of drugs > Transporters > Solute carrier family > SLC12 > SLC12A1 (NKCC2)
Target-based classification of drugs > Transporters > Solute carrier family > SLC12 > SLC12A2 (NKCC1)
Drug metabolizing enzymes and transporters [br08309.html] > Drug metabolizing enzymes

Comment:
loop diuretic
Sulfonamide derivative
Therapeutic category: 2139
ATC code: C03CA04
Chemical structure group: DG00273
Product (DG00273): D00382<JP/US>

Cross-references:
CAS: 56211-40-6
PubChem: 7847448
ChEBI: 9637
LigandBox: D00382
J-GLOBAL: J11.135J
